Pathway figure: Addition of RASAL1 to the canonical scheme of the RAS-coupled MAPK and PI3K pathways
Paper: RASAL1 in Thyroid Cancer: Promise From a New Friend. Mingzhao Xing. J Clin Endocrinol Metab. 2014 Oct;99(10):3619-3621. PMC4184083, F1
Possible Homo sapiens genes, matched automatically to the figure's text: RASAL1, PTEN, BRAF, PDK1, MTOR

Caption: Addition of RASAL1 to the canonical scheme of the RAS-coupled MAPK and PI3K pathways. Shown are the classical RAS-coupled MAPK and PI3K signaling pathways. The normal signaling flow is typically initiated by growth factors acting on various receptor tyrosine kinases (RTKs) at the cell membrane, which is relayed to RAS, where the downstream MAPK pathway (right side) and PI3K pathway (left side) are activated. Genes for many components in the pathways, such as RTKs, RAS, BRAF, PIK3CA in PI3K, PDK1, AKT, and mTOR are proto-oncogenes, and their activating genetic alterations, such as mutations or copy gains, are the well-established genetic mechanism for the aberrant activation of these pathways in thyroid cancer. PTEN is a tumor suppressor that, by converting phosphatidylinositol (3,4,5)-trisphosphate (PIP3) to phosphatidylinositol (4,5)-bisphosphate (PIP2), normally antagonizes the signaling of the PI3K pathway. Genetic or epigenetic inactivation of PTEN results in aberrant activation of the PI3K pathway. RASAL1 as a newly documented prominent tumor suppressor can now be added to this signaling scheme as an important component. As a RAS GTPase-activating protein, RASAL1 normally terminates the RAS signaling by converting the active GTP-bound RAS to the inactive GDP-bound RAS. Genetic or epigenetic inactivation of RASAL1 results in aberrant activation of RAS signaling and the downstream two pathways; this represents a prominent new genetic mechanism for the aberrant activation of the RAS-coupled signaling pathways and thyroid tumorigenesis.
